MNXR173864: R09878

Reaction: N(7)-methyl-GMP (MNXM1314) + H(+) (MNXM1) + phosphate (MNXM9) = N(7)-methyl-GDP (MNXM3884) + H2O (WATER)
Mass and charge balanced.
Compounds:
- N(7)-methyl-GMP (MNXM1314; chebi:58285), C11H15N5O8P, charge -1, SMILES C[N+]1=CN([C@@H]2O[C@H](COP(=O)([O-])[O-])[C@@H](O)[C@H]2O)C2=C1C(=O)NC(N)=N2
- H(+) (MNXM1; mnx:PROTON), H, charge 1, SMILES [H+]
- phosphate (MNXM9; chebi:43474), HO4P, charge -2, SMILES [H]OP(=O)([O-])[O-]
- N(7)-methyl-GDP (MNXM3884; chebi:63714), C11H15N5O11P2, charge -2, SMILES C[N+]1=CN([C@@H]2O[C@H](COP(=O)([O-])OP(=O)([O-])[O-])[C@@H](O)[C@H]2O)C2=C1C(=O)NC(N)=N2
- H2O (WATER; mnx:WATER), H2O, charge 0, SMILES [H]O[H]
EC numbers: 3.6.1.59 (5'-(N(7)-methyl 5'-triphosphoguanosine)-[mRNA] diphosphatase)

The same reaction in each source database:
- ModelSEED rxn16717 (R09878; m7GpppX diphosphatase): H2O + 7-Methylguanosine 5'-diphosphate = Phosphate + 2 H+ + 7-Methylguanosine 5'-phosphate
